Complex: CDC7-DBF7 complex
Species: Homo sapiens
Database: CORUM
Functions: DNA replication; regulation of DNA metabolic process
Purification: coimmunoprecipitation
Reference: PMID 10523313

Subunits (2):
- DBF4 (DBF4-CDC7 kinase regulatory subunit): Protein DBF4 homolog A
- CDC7 (cell division cycle 7): Cell division cycle 7-related protein kinase
